hexanoic acid
Danio rerio, Comparative Toxicogenomics Database, MeSH C037652

Effects on cell and tissue processes:
- hexanoic acid affects cartilage development, in Face, Cartilage (PMID 33581288)
- hexanoic acid affects cranial skeletal system development, in Face, Cartilage (PMID 33581288)
